acyl-CoA N-acyltransferase
KEGG ortholog K21226
Symbol: kedN4

## Pathways
* Biosynthesis of enediyne antibiotics (map01059)

## Functional classification
* KEGG Orthology (KO) > Brite Hierarchies > Protein families: metabolism > Polyketide biosynthesis proteins
* Polyketide biosynthesis proteins > Polyketide tailoring proteins > Others

## Cross-references
* COG: COG4552

## References
* Lohman JR et al. Cloning and sequencing of the kedarcidin biosynthetic gene cluster from Streptoalloteichus sp. ATCC 53650 revealing new insights into biosynthesis of the enediyne family of antitumor antibiotics. Mol Biosyst 9:478-91 (2013) doi:10.1039/c3mb25523a
